Predicted human protein complexes, hu.MAP 2.0, confidence level 4 of 5 (1 is the highest)

Complex 00332: IMPA1, PDCD5, PLBD2, MTIF2, PPA2
Complex 00334: CCDC97, PAXIP1, TTC33
Complex 00336: STARD7, KHDC4
Complex 00344: DGKD, FEZ1
Complex 00346: TCP10L, FERRY3, IL6R, TBCK
Complex 00349: RAD23B, GIPC1, MMUT, CS
Complex 00352: MEIS1, MEIS2
Complex 00357: FAM221B, RB1CC1, ATG101
Complex 00361: RTN4IP1, TRMT2B, RRAGB, PPTC7, BLVRA
Complex 00368: FASN, CAD
Complex 00370: MAPK8IP2, MAPK8IP3
Complex 00372: HIC2, E4F1
Complex 00380: SCML1, NPM2, NPM1, H1-3, H1-5
Complex 00385: UNC45A, SKIC2
Complex 00386: GNPDA1, HSPA5, PGAM5, FEN1
Complex 00389: CASP12, PI4KB, CASP1, RDM1
Complex 00390: CCDC82, FIGNL1, ERBIN, AZU1
Complex 00391: PLEKHA6, MYBPHL
Complex 00393: ASPDH, GNPAT, TELO2, DDC, BSG
Complex 00396: YY1AP1, SS18L2, ZNF581, ZNF524, ADNP
Complex 00397: PABPC1L, ZCCHC3, PAIP2, PAIP1
Complex 00399: INPP5A, RCCD1, KCTD9, KDM8, NRP1
Complex 00404: DENND2D, NOLC1, FAM9A, TCOF1
Complex 00405: ARHGEF6, ARHGEF7, ICAM1, GIT1, GIT2, PAK2, PAK1
Complex 00406: ZKSCAN8, ZKSCAN1, ZSCAN20, ZSCAN29, ZNF197, ZNF397, ZNF26
Complex 00407: PPP2R5D, PPP1R7, PDIA4, SUOX, BIN1, XDH
Complex 00410: METTL1, WDR4, DPP8
Complex 00411: TSNAXIP1, CCDC186, RUNDC3B, RUNDC3A, EPDR1
Complex 00416: MUTYH, PTPN6, PTPN2
Complex 00420: UTP14A, DHX15, EML2
Complex 00421: NAALADL2, NAALAD2, IGSF3
Complex 00422: MMACHC, GMPPB, DHODH
Complex 00424: SLC12A3, IL16
Complex 00425: COX17, DSTN
Complex 00426: SERPINA9, NODAL
Complex 00437: TBC1D9B, TBC1D9
Complex 00442: FANCD2, ATXN10, TFB2M, TNPO1, LTN1
Complex 00448: UBE2D4, UBE2D3, RNF25
Complex 00449: TMEM123, WDFY1
Complex 00453: RAB33B, RAB3A